SPANXN4: innate immunity interactions
Curated in InnateDB. Organism: Homo sapiens.

Phosphorylation of SPANXN4 by SRPK1 (phosphorylation reaction; SRPK1 as enzyme, SPANXN4 as enzyme target). protein kinase assay, PMID 23602568